Text mining of the figure suggests these Homo sapiens genes: GINS1, GINS2, GINS3, GINS4, KIT, BCL2, ATM, BRAF, SRC, COMA, MPG
Text mining of the figure suggests these Mus musculus genes: cy, Gins1, Gins2, Gins3, Gins4, Kit, Ng, Bcl2, Atm, ac, Braf, Gnf2, Src, Mpg

Caption: (A) Schematic diagram showed the PDX transcriptome is a mixture of human RNAs (deriving from cancer cells) and mouse RNAs (deriving from stromal cells). (B–C) Transcriptional classification of paired human CRC samples and PDX derivatives in Uronis cohort (B) and Isella cohort (C). (D) Transcriptional classification of paired samples before and after radiotherapy. (E) UMAP projected all cells annotated by reference component analysis (RCA) in spatial distribution. (F) Identification of potential therapeutic agents for six subtypes. (G) The distribution of HRD score and HRD pathway mutations among six subtypes. Kruskal-Wallis test.
Paper: Gene interaction perturbation network deciphers a high-resolution taxonomy in colorectal cancer. Zaoqu Liu, et al. eLife. 2022;11:e81114. PMC9643007, F10
Pathway figure: Stromal contributions and potential therapeutic agents
